# small subunit ribosomal protein S3
KEGG ortholog K02982
Symbol: RP-S3, rpsC

Pathways
* Ribosome (map03010)

Functional classification
* KEGG Orthology (KO) > Brite Hierarchies > Protein families: genetic information processing > Ribosome
* Ribosome > Ribosomal proteins > Mitochondria/ Chloroplast > Small subunit
* Ribosome > Ribosomal proteins > Bacteria > Small subunit
* Ribosome > Ribosomal proteins > Archaea > Small subunit
* Ribosomal proteins [br01610.html] > Ribosomal proteins in prokaryotes and eukaryotes

Genes in model organisms
* Arabidopsis thaliana (thale cress): rps3
* Escherichia coli K-12 MG1655: rpsC
* Bacillus subtilis subsp. subtilis 168: rpsC
* Oryza sativa japonica (Japanese rice): 112937410, 112937435, rps3
* Mycobacterium tuberculosis H37Rv: rpsC
* Pseudomonas aeruginosa PAO1: rpsC
* Synechocystis sp. PCC 6803: rps3

Cross-references
* COG: COG0092
* GO: 0022627

References
* Takyar S et al. mRNA helicase activity of the ribosome. Cell 120:49-58 (2005) doi:10.1016/j.cell.2004.11.042
